methionine--tRNA ligase
Rhea reaction RHEA:13481 (part 2 of 3)

Enzyme classification: EC 6.1.1.10, methionine--tRNA ligase
Equation: tRNA(Met) + L-methionine + ATP = L-methionyl-tRNA(Met) + AMP + diphosphate
Participants:
- tRNA(Met): GENERIC:9667; reactive part AMP 3'-end residue (CHEBI:78442)
- L-methionine [L-methionine zwitterion]: CHEBI:57844; formula C5H11NO2S, charge 0; SMILES CSCC[C@H]([NH3+])C(=O)[O-]
- ATP [ATP(4−)]: CHEBI:30616; formula C10H12N5O13P3, charge -4; SMILES Nc1ncnc2c1ncn2[C@@H]1O[C@H](COP(=O)([O-])OP(=O)([O-])OP(=O)([O-])[O-])[C@@H](O)[C@H]1O
- L-methionyl-tRNA(Met): GENERIC:9698; reactive part 3'-(L-methionyl)adenylyl group (CHEBI:78530)
- AMP [adenosine 5'-monophosphate(2−)]: CHEBI:456215; formula C10H12N5O7P, charge -2; SMILES Nc1ncnc2c1ncn2[C@@H]1O[C@H](COP(=O)([O-])[O-])[C@@H](O)[C@H]1O
- diphosphate [diphosphate(3−)]: CHEBI:33019; formula HO7P2, charge -3; SMILES O=P([O-])([O-])OP(=O)([O-])O
Reaction SMILES (left to right): *P(=O)([O-])OC[C@H]1O[C@@H](N2C=NC3=C(N)N=CN=C32)[C@H](O)[C@@H]1O.CSCC[C@H]([NH3+])C(=O)[O-].NC1=NC=NC2=C1N=CN2[C@@H]1O[C@H](COP(=O)([O-])OP(=O)([O-])OP(=O)([O-])[O-])[C@@H](O)[C@H]1O>>*P(=O)([O-])OC[C@H]1O[C@@H](N2C=NC3=C2N=CN=C3N)[C@H](O)[C@@H]1OC(=O)[C@@H]([NH3+])CCSC.NC1=NC=NC2=C1N=CN2[C@@H]1O[C@H](COP(=O)([O-])[O-])[C@@H](O)[C@H]1O.O=P([O-])([O-])OP(=O)([O-])O
Status: approved, chemically balanced.
Gene Ontology function: GO:0004825 methionine-tRNA ligase activity
Cross-references: EcoCyc METHIONINE--TRNA-LIGASE-RXN; MetaCyc METHIONINE--TRNA-LIGASE-RXN; KEGG R03659

- Dehalococcoides mccartyi (strain CBDB1): metG, Methionine--tRNA ligase (Q3ZZB2; physiological direction left-to-right; by sequence model)
- Deinococcus radiodurans (strain ATCC 13939 / DSM 20539 / JCM 16871 / CCUG 27074 / LMG 4051 / NBRC 15346 / NCIMB 9279 / VKM B-1422 / R1): metG, Methionine--tRNA ligase (Q9RUF3; physiological direction left-to-right; by sequence model)
- Dichelobacter nodosus (strain VCS1703A): metG, Methionine--tRNA ligase (A5EY62; physiological direction left-to-right; by sequence model)
- Dictyostelium discoideum (Social amoeba): mmetS, Probable methionine--tRNA ligase, mitochondrial (Q54MZ8); metS, Probable methionine--tRNA ligase, cytoplasmic (Q54X95)
- Dinoroseobacter shibae (strain DSM 16493 / NCIMB 14021 / DFL 12): metG, Methionine--tRNA ligase (A8LIJ9; physiological direction left-to-right; by sequence model)
- Drosophila melanogaster (Fruit fly): MetRS-m, Methionine--tRNA ligase, mitochondrial (Q9VFL5)
- Ectopseudomonas mendocina (strain ymp) (Pseudomonas mendocina): metG, Methionine--tRNA ligase (A4XS54; physiological direction left-to-right; by sequence model)
- Encephalitozoon cuniculi (strain GB-M1) (Microsporidian parasite): ECU11_0890, Probable methionine--tRNA ligase, cytoplasmic (Q8SQW5)
- Enterobacter sp. (strain 638): metG, Methionine--tRNA ligase (A4WCF6; physiological direction left-to-right; by sequence model)
- Enterococcus faecalis (strain ATCC 700802 / V583): metG, Methionine--tRNA ligase (Q837B3; physiological direction left-to-right; by sequence model)
- Erwinia tasmaniensis (strain DSM 17950 / CFBP 7177 / CIP 109463 / NCPPB 4357 / Et1/99): metG, Methionine--tRNA ligase (B2VIF6; physiological direction left-to-right; by sequence model)
- Escherichia coli (strain 55989 / EAEC): metG, Methionine--tRNA ligase (B7L9Y6; physiological direction left-to-right; by sequence model)
- Escherichia coli (strain ATCC 8739 / DSM 1576 / NBRC 3972 / NCIMB 8545 / WDCM 00012 / Crooks): metG, Methionine--tRNA ligase (B1IYW7; physiological direction left-to-right; by sequence model)
- Escherichia coli (strain K12 / DH10B): metG, Methionine--tRNA ligase (B1X7K4; physiological direction left-to-right; by sequence model)
- Escherichia coli (strain K12 / MC4100 / BW2952): metG, Methionine--tRNA ligase (C4ZSJ8; physiological direction left-to-right; by sequence model)
- Escherichia coli (strain SE11): metG, Methionine--tRNA ligase (B6HYV5; physiological direction left-to-right; by sequence model)
- Escherichia coli (strain SMS-3-5 / SECEC): metG, Methionine--tRNA ligase (B1LN54; physiological direction left-to-right; by sequence model)
- Escherichia coli (strain UTI89 / UPEC): metG, Methionine--tRNA ligase (Q1R9V8; physiological direction left-to-right; by sequence model)
- Escherichia coli O127:H6 (strain E2348/69 / EPEC): metG, Methionine--tRNA ligase (B7UFD1; physiological direction left-to-right; by sequence model)
- Escherichia coli O139:H28 (strain E24377A / ETEC): metG, Methionine--tRNA ligase (A7ZNT3; physiological direction left-to-right; by sequence model)
- Escherichia coli O157:H7: metG, Methionine--tRNA ligase (Q8X7E7; physiological direction left-to-right; by sequence model)
- Escherichia coli O157:H7 (strain EC4115 / EHEC): metG, Methionine--tRNA ligase (B5YV64; physiological direction left-to-right; by sequence model)
- Escherichia coli O17:K52:H18 (strain UMN026 / ExPEC): metG, Methionine--tRNA ligase (B7NCE4; physiological direction left-to-right; by sequence model)
- Escherichia coli O1:K1 / APEC: metG, Methionine--tRNA ligase (A1ACX8; physiological direction left-to-right; by sequence model)
- Escherichia coli O45:K1 (strain S88 / ExPEC): metG, Methionine--tRNA ligase (B7MEG9; physiological direction left-to-right; by sequence model)
- Escherichia coli O6:H1 (strain CFT073 / ATCC 700928 / UPEC): metG, Methionine--tRNA ligase (Q8FFX8; physiological direction left-to-right; by sequence model)
- Escherichia coli O6:K15:H31 (strain 536 / UPEC): metG, Methionine--tRNA ligase (Q0TFX8; physiological direction left-to-right; by sequence model)
- Escherichia coli O7:K1 (strain IAI39 / ExPEC): metG, Methionine--tRNA ligase (B7NPL8; physiological direction left-to-right; by sequence model)
- Escherichia coli O8 (strain IAI1): metG, Methionine--tRNA ligase (B7M4V9; physiological direction left-to-right; by sequence model)
- Escherichia coli O81 (strain ED1a): metG, Methionine--tRNA ligase (B7MX36; physiological direction left-to-right; by sequence model)
- Escherichia coli O9:H4 (strain HS): metG, Methionine--tRNA ligase (A8A1X8; physiological direction left-to-right; by sequence model)
- Escherichia fergusonii (strain ATCC 35469 / DSM 13698 / CCUG 18766 / IAM 14443 / JCM 21226 / LMG 7866 / NBRC 102419 / NCTC 12128 / CDC 0568-73): metG, Methionine--tRNA ligase (B7LV75; physiological direction left-to-right; by sequence model)
- Flavobacterium johnsoniae (strain ATCC 17061 / DSM 2064 / JCM 8514 / BCRC 14874 / CCUG 350202 / NBRC 14942 / NCIMB 11054 / UW101) (Cytophaga johnsonae): metG, Methionine--tRNA ligase (A5FLM7; physiological direction left-to-right; by sequence model)
- Flavobacterium psychrophilum (strain ATCC 49511 / DSM 21280 / CIP 103535 / JIP02/86): metG, Methionine--tRNA ligase (A6GVQ2; physiological direction left-to-right; by sequence model)
- Francisella tularensis subsp. holarctica (strain FTNF002-00 / FTA): metG, Methionine--tRNA ligase (A7NAE2; physiological direction left-to-right; by sequence model)
- Francisella tularensis subsp. holarctica (strain LVS): metG, Methionine--tRNA ligase (Q2A4Y6; physiological direction left-to-right; by sequence model)
- Francisella tularensis subsp. holarctica (strain OSU18): metG, Methionine--tRNA ligase (Q0BNA8; physiological direction left-to-right; by sequence model)
- Francisella tularensis subsp. novicida (strain ATCC 15482 / CCUG 33449 / U112): metG, Methionine--tRNA ligase (A0Q556; physiological direction left-to-right; by sequence model)
- Francisella tularensis subsp. tularensis (strain FSC 198): metG, Methionine--tRNA ligase (Q14GV0; physiological direction left-to-right; by sequence model)
- Francisella tularensis subsp. tularensis (strain SCHU S4 / Schu 4): metG, Methionine--tRNA ligase (Q5NFE7; physiological direction left-to-right; by sequence model)
- Francisella tularensis subsp. tularensis (strain WY96-3418): metG, Methionine--tRNA ligase (A4IXI6; physiological direction left-to-right; by sequence model)
- Fusobacterium nucleatum subsp. nucleatum (strain ATCC 25586 / DSM 15643 / BCRC 10681 / CIP 101130 / JCM 8532 / KCTC 2640 / LMG 13131 / VPI 4355): metG, Methionine--tRNA ligase (Q8RE57; physiological direction left-to-right; by sequence model)
- Geobacillus stearothermophilus (Bacillus stearothermophilus): metG, Methionine--tRNA ligase (P23920; physiological direction left-to-right; by sequence model)
- Glaesserella parasuis serovar 5 (strain SH0165) (Haemophilus parasuis): metG, Methionine--tRNA ligase (B8F3E3; physiological direction left-to-right; by sequence model)
- Haemophilus ducreyi (strain 35000HP / ATCC 700724): metG, Methionine--tRNA ligase (Q7VMC9; physiological direction left-to-right; by sequence model)
- Haemophilus influenzae (strain 86-028NP): metG, Methionine--tRNA ligase (Q4QJZ5; physiological direction left-to-right; by sequence model)
- Haemophilus influenzae (strain ATCC 51907 / DSM 11121 / KW20 / Rd): metG, Methionine--tRNA ligase (P43828; physiological direction left-to-right; by sequence model)
- Haemophilus influenzae (strain PittEE): metG, Methionine--tRNA ligase (A5UBS8; physiological direction left-to-right; by sequence model)
- Haemophilus influenzae (strain PittGG): metG, Methionine--tRNA ligase (A5UF42; physiological direction left-to-right; by sequence model)
- Hahella chejuensis (strain KCTC 2396): metG, Methionine--tRNA ligase (Q2SKU2; physiological direction left-to-right; by sequence model)
- Halalkalibacterium halodurans (strain ATCC BAA-125 / DSM 18197 / FERM 7344 / JCM 9153 / C-125) (Bacillus halodurans): metG, Methionine--tRNA ligase (Q9KGK8; physiological direction left-to-right; by sequence model)
- Haloarcula marismortui (strain ATCC 43049 / DSM 3752 / JCM 8966 / VKM B-1809) (Halobacterium marismortui): metG, Methionine--tRNA ligase (Q5V1B3; physiological direction left-to-right; by sequence model)
- Halobacterium salinarum (strain ATCC 700922 / JCM 11081 / NRC-1) (Halobacterium halobium): metG, Methionine--tRNA ligase (Q9HSA4; physiological direction left-to-right; by sequence model)
- Haloquadratum walsbyi (strain DSM 16790 / HBSQ001): metG, Methionine--tRNA ligase (Q18JV4; physiological direction left-to-right; by sequence model)
- Halorhodospira halophila (strain DSM 244 / SL1) (Ectothiorhodospira halophila (strain DSM 244 / SL1)): metG, Methionine--tRNA ligase (A1WUY7; physiological direction left-to-right; by sequence model)
- Halothermothrix orenii (strain H 168 / OCM 544 / DSM 9562): metG, Methionine--tRNA ligase (B8D274; physiological direction left-to-right; by sequence model)
- Hamiltonella defensa subsp. Acyrthosiphon pisum (strain 5AT): metG, Methionine--tRNA ligase (C4K759; physiological direction left-to-right; by sequence model)
- Helicobacter pylori (strain ATCC 700392 / 26695) (Campylobacter pylori): metG, Methionine--tRNA ligase (P56127; physiological direction left-to-right; by sequence model)
- Helicobacter pylori (strain J99 / ATCC 700824) (Campylobacter pylori J99): metG, Methionine--tRNA ligase (Q9ZKG9; physiological direction left-to-right; by sequence model)
- Herminiimonas arsenicoxydans: metG, Methionine--tRNA ligase (A4G3S6; physiological direction left-to-right; by sequence model)
- Histophilus somni (strain 129Pt) (Haemophilus somnus): metG, Methionine--tRNA ligase (Q0I3W7; physiological direction left-to-right; by sequence model)
- Histophilus somni (strain 2336) (Haemophilus somnus): metG, Methionine--tRNA ligase (B0UV72; physiological direction left-to-right; by sequence model)
- Hydrogenovibrio crunogenus (strain DSM 25203 / XCL-2) (Thiomicrospira crunogena): metG, Methionine--tRNA ligase (Q31GU1; physiological direction left-to-right; by sequence model)
- Hyperthermus butylicus (strain DSM 5456 / JCM 9403 / PLM1-5): metG, Methionine--tRNA ligase (A2BLU2; physiological direction left-to-right; by sequence model)
- Hyphomonas neptunium (strain ATCC 15444): metG, Methionine--tRNA ligase (Q0C161; physiological direction left-to-right; by sequence model)
- Idiomarina loihiensis (strain ATCC BAA-735 / DSM 15497 / L2-TR): metG, Methionine--tRNA ligase (Q5R0G6; physiological direction left-to-right; by sequence model)
- Ignicoccus hospitalis (strain KIN4/I / DSM 18386 / JCM 14125): metG, Methionine--tRNA ligase (A8ABN0; physiological direction left-to-right; by sequence model)
- Jannaschia sp. (strain CCS1): metG, Methionine--tRNA ligase (Q28MK0; physiological direction left-to-right; by sequence model)
- Janthinobacterium sp. (strain Marseille) (Minibacterium massiliensis): metG, Methionine--tRNA ligase (A6SX05; physiological direction left-to-right; by sequence model)
- Kineococcus radiotolerans (strain ATCC BAA-149 / DSM 14245 / SRS30216): metG, Methionine--tRNA ligase (A6W6U1; physiological direction left-to-right; by sequence model)
- Klebsiella pneumoniae subsp. pneumoniae (strain ATCC 700721 / MGH 78578): metG, Methionine--tRNA ligase (A6TBK7; physiological direction left-to-right; by sequence model)
- Klebsiella variicola (strain 342) (Klebsiella pneumoniae): metG, Methionine--tRNA ligase (B5XP89; physiological direction left-to-right; by sequence model)
- Korarchaeum cryptofilum (strain OPF8): metG, Methionine--tRNA ligase (B1L7J9; physiological direction left-to-right; by sequence model)
- Lactiplantibacillus plantarum (strain ATCC BAA-793 / NCIMB 8826 / WCFS1) (Lactobacillus plantarum): metG, Methionine--tRNA ligase (Q88Z97; physiological direction left-to-right; by sequence model)
- Lactococcus lactis subsp. lactis (strain IL1403) (Streptococcus lactis): metG, Methionine--tRNA ligase (Q9CHE0; physiological direction left-to-right; by sequence model)
- Legionella pneumophila (strain Corby): metG, Methionine--tRNA ligase (A5II55; physiological direction left-to-right; by sequence model)
- Legionella pneumophila (strain Lens): metG, Methionine--tRNA ligase (Q5WST1; physiological direction left-to-right; by sequence model)
- Legionella pneumophila (strain Paris): metG, Methionine--tRNA ligase (Q5X105; physiological direction left-to-right; by sequence model)
- Legionella pneumophila subsp. pneumophila (strain Philadelphia 1 / ATCC 33152 / DSM 7513): metG, Methionine--tRNA ligase (Q5ZRJ9; physiological direction left-to-right; by sequence model)
- Leptospira biflexa serovar Patoc (strain Patoc 1 / ATCC 23582 / Paris): metG, Methionine--tRNA ligase (B0SQX5; physiological direction left-to-right; by sequence model)
- Leptospira biflexa serovar Patoc (strain Patoc 1 / Ames): metG, Methionine--tRNA ligase (B0SHA8; physiological direction left-to-right; by sequence model)
- Leptospira borgpetersenii serovar Hardjo-bovis (strain JB197): metG, Methionine--tRNA ligase (Q04Q66; physiological direction left-to-right; by sequence model)
- Leptospira borgpetersenii serovar Hardjo-bovis (strain L550): metG, Methionine--tRNA ligase (Q054R6; physiological direction left-to-right; by sequence model)
- Leptospira interrogans serogroup Icterohaemorrhagiae serovar Lai (strain 56601): metG, Methionine--tRNA ligase (Q8EZD6; physiological direction left-to-right; by sequence model)
- Leptospira interrogans serogroup Icterohaemorrhagiae serovar copenhageni (strain Fiocruz L1-130): metG, Methionine--tRNA ligase (Q72MR4; physiological direction left-to-right; by sequence model)
- Leptothrix cholodnii (strain ATCC 51168 / LMG 8142 / SP-6) (Leptothrix discophora (strain SP-6)): metG, Methionine--tRNA ligase (B1XWM2; physiological direction left-to-right; by sequence model)
- Listeria innocua serovar 6a (strain ATCC BAA-680 / CLIP 11262): metG, Methionine--tRNA ligase (Q92F90; physiological direction left-to-right; by sequence model)
- Listeria monocytogenes serotype 4b (strain F2365): metG, Methionine--tRNA ligase (Q724N6; physiological direction left-to-right; by sequence model)
- Listeria monocytogenes serovar 1/2a (strain ATCC BAA-679 / EGD-e): metG, Methionine--tRNA ligase (Q8YAF2; physiological direction left-to-right; by sequence model)
- Magnetococcus marinus (strain ATCC BAA-1437 / JCM 17883 / MC-1): metG, Methionine--tRNA ligase (A0L8S1; physiological direction left-to-right; by sequence model)
- Mannheimia succiniciproducens (strain KCTC 0769BP / MBEL55E): metG, Methionine--tRNA ligase (Q65S22; physiological direction left-to-right; by sequence model)
- Maricaulis maris (strain MCS10) (Caulobacter maris): metG, Methionine--tRNA ligase (Q0ANL8; physiological direction left-to-right; by sequence model)
- Marinobacter nauticus (strain ATCC 700491 / DSM 11845 / VT8) (Marinobacter aquaeolei): metG, Methionine--tRNA ligase (A1TZ66; physiological direction left-to-right; by sequence model)
- Mesorhizobium japonicum (strain LMG 29417 / CECT 9101 / MAFF 303099) (Mesorhizobium loti (strain MAFF 303099)): metG, Methionine--tRNA ligase (Q98MV8; physiological direction left-to-right; by sequence model)
- Metallosphaera sedula (strain ATCC 51363 / DSM 5348 / JCM 9185 / NBRC 15509 / TH2): metG, Methionine--tRNA ligase (A4YI01; physiological direction left-to-right; by sequence model)
- Methanobrevibacter smithii (strain ATCC 35061 / DSM 861 / OCM 144 / PS): metG, Methionine--tRNA ligase (A5UJ98; physiological direction left-to-right; by sequence model)
- Methanocaldococcus jannaschii (strain ATCC 43067 / DSM 2661 / JAL-1 / JCM 10045 / NBRC 100440) (Methanococcus jannaschii): metG, Methionine--tRNA ligase (Q58659; physiological direction left-to-right; by sequence model)
- Methanocella arvoryzae (strain DSM 22066 / NBRC 105507 / MRE50): metG, Methionine--tRNA ligase (Q0W0H2; physiological direction left-to-right; by sequence model)
- Methanococcoides burtonii (strain DSM 6242 / NBRC 107633 / OCM 468 / ACE-M): metG, Methionine--tRNA ligase (Q12UQ9; physiological direction left-to-right; by sequence model)
- Methanococcus aeolicus (strain ATCC BAA-1280 / DSM 17508 / OCM 812 / Nankai-3): metG, Methionine--tRNA ligase (A6UUN1; physiological direction left-to-right; by sequence model)
- Methanococcus maripaludis (strain C5 / ATCC BAA-1333): metG, Methionine--tRNA ligase (A4FZL1; physiological direction left-to-right; by sequence model)
- Methanococcus maripaludis (strain C7 / ATCC BAA-1331): metG, Methionine--tRNA ligase (A6VIW5; physiological direction left-to-right; by sequence model)
- Methanococcus maripaludis (strain DSM 14266 / JCM 13030 / NBRC 101832 / S2 / LL): metG, Methionine--tRNA ligase (Q6M0E5; physiological direction left-to-right; by sequence model)
- Methanococcus vannielii (strain ATCC 35089 / DSM 1224 / JCM 13029 / OCM 148 / SB): metG, Methionine--tRNA ligase (A6URW2; physiological direction left-to-right; by sequence model)
- Methanocorpusculum labreanum (strain ATCC 43576 / DSM 4855 / Z): metG, Methionine--tRNA ligase (A2SRE2; physiological direction left-to-right; by sequence model)
- Methanoculleus marisnigri (strain ATCC 35101 / DSM 1498 / JR1): metG, Methionine--tRNA ligase (A3CX39; physiological direction left-to-right; by sequence model)
- Methanopyrus kandleri (strain AV19 / DSM 6324 / JCM 9639 / NBRC 100938): metG, Methionine--tRNA ligase (Q8TX28; physiological direction left-to-right; by sequence model)
- Methanoregula boonei (strain DSM 21154 / JCM 14090 / 6A8): metG, Methionine--tRNA ligase (A7I6H7; physiological direction left-to-right; by sequence model)
- Methanosarcina acetivorans (strain ATCC 35395 / DSM 2834 / JCM 12185 / C2A): metG, Methionine--tRNA ligase (Q8TIU5; physiological direction left-to-right; by sequence model)
- Methanosarcina barkeri (strain Fusaro / DSM 804): metG, Methionine--tRNA ligase (Q46F18; physiological direction left-to-right; by sequence model)
- Methanosarcina mazei (strain ATCC BAA-159 / DSM 3647 / Goe1 / Go1 / JCM 11833 / OCM 88) (Methanosarcina frisia): metG, Methionine--tRNA ligase (Q8PYJ4; physiological direction left-to-right; by sequence model)
- Methanosphaera stadtmanae (strain ATCC 43021 / DSM 3091 / JCM 11832 / MCB-3): metG, Methionine--tRNA ligase (Q2NI31; physiological direction left-to-right; by sequence model)
- Methanosphaerula palustris (strain ATCC BAA-1556 / DSM 19958 / E1-9c): metG, Methionine--tRNA ligase (B8GFL4; physiological direction left-to-right; by sequence model)
- Methanospirillum hungatei JF-1 (strain ATCC 27890 / DSM 864 / NBRC 100397 / JF-1): metG, Methionine--tRNA ligase (Q2FU77; physiological direction left-to-right; by sequence model)
- Methanothermobacter thermautotrophicus (strain ATCC 29096 / DSM 1053 / JCM 10044 / NBRC 100330 / Delta H) (Methanobacterium thermoautotrophicum): metG, Methionine--tRNA ligase (O26687; physiological direction left-to-right; by sequence model)
- Methanothrix thermoacetophila (strain DSM 6194 / JCM 14653 / NBRC 101360 / PT) (Methanosaeta thermophila): metG, Methionine--tRNA ligase (A0B7K2; physiological direction left-to-right; by sequence model)
- Methylibium petroleiphilum (strain ATCC BAA-1232 / LMG 22953 / PM1): metG, Methionine--tRNA ligase (A2SEY3; physiological direction left-to-right; by sequence model)
- Methylobacillus flagellatus (strain ATCC 51484 / DSM 6875 / VKM B-1610 / KT): metG1, Methionine--tRNA ligase (Q1H2F4; physiological direction left-to-right; by sequence model)
- Methylococcus capsulatus (strain ATCC 33009 / NCIMB 11132 / Bath): metG, Methionine--tRNA ligase (Q60CR0; physiological direction left-to-right; by sequence model)
- Mus musculus (Mouse): Mars2, Methionine--tRNA ligase, mitochondrial (Q499X9); Mars1, Methionine--tRNA ligase, cytoplasmic (Q68FL6; by similarity)
- Mycobacterium bovis (strain ATCC BAA-935 / AF2122/97): metG, Methionine--tRNA ligase (P59952; physiological direction left-to-right; by sequence model)
- Mycobacterium leprae (strain TN): metG, Methionine--tRNA ligase (Q9CD55; physiological direction left-to-right; by sequence model)
- Mycobacterium tuberculosis (strain CDC 1551 / Oshkosh): metG, Methionine--tRNA ligase (P9WFU4; physiological direction left-to-right; by sequence model)
- Mycoplasmoides genitalium (strain ATCC 33530 / DSM 19775 / NCTC 10195 / G37) (Mycoplasma genitalium): metG, Methionine--tRNA ligase (P47267; physiological direction left-to-right; by sequence model)
- Mycoplasmoides pneumoniae (strain ATCC 29342 / M129 / Subtype 1) (Mycoplasma pneumoniae): metG, Methionine--tRNA ligase (P75091; physiological direction left-to-right; by sequence model)
- Mycoplasmopsis pulmonis (strain UAB CTIP) (Mycoplasma pulmonis): metG, Methionine--tRNA ligase (Q50319; physiological direction left-to-right; by sequence model)
- Myxococcus xanthus (strain DK1622): metG, Methionine--tRNA ligase (Q1D8K2; physiological direction left-to-right; by sequence model)
- Nanoarchaeum equitans (strain Kin4-M): metG, Methionine--tRNA ligase (Q74MZ1; physiological direction left-to-right; by similarity)
- Natronomonas pharaonis (strain ATCC 35678 / DSM 2160 / CIP 103997 / JCM 8858 / NBRC 14720 / NCIMB 2260 / Gabara) (Halobacterium pharaonis): metG, Methionine--tRNA ligase (Q3IT47; physiological direction left-to-right; by sequence model)
- Neisseria gonorrhoeae (strain ATCC 700825 / FA 1090): metG, Methionine--tRNA ligase (Q5F585; physiological direction left-to-right; by sequence model)
- Neisseria meningitidis serogroup A / serotype 4A (strain DSM 15465 / Z2491): metG, Methionine--tRNA ligase (Q9JWP0; physiological direction left-to-right; by sequence model)
- Neisseria meningitidis serogroup B (strain ATCC BAA-335 / MC58): metG, Methionine--tRNA ligase (Q9K1Q0; physiological direction left-to-right; by sequence model)
- Neisseria meningitidis serogroup C (strain 053442): metG, Methionine--tRNA ligase (A9LZS9; physiological direction left-to-right; by sequence model)
- Neisseria meningitidis serogroup C / serotype 2a (strain ATCC 700532 / DSM 15464 / FAM18): metG, Methionine--tRNA ligase (A1KR57; physiological direction left-to-right; by sequence model)
- Neurospora crassa (strain ATCC 24698 / 74-OR23-1A / CBS 708.71 / DSM 1257 / FGSC 987): 93G11.130, Probable methionine--tRNA ligase, mitochondrial (Q9C2H9)
- Nitrosococcus oceani (strain ATCC 19707 / BCRC 17464 / JCM 30415 / NCIMB 11848 / C-107): metG, Methionine--tRNA ligase (Q3JCG5; physiological direction left-to-right; by sequence model)
- Nitrosomonas europaea (strain ATCC 19718 / CIP 103999 / KCTC 2705 / NBRC 14298): metG, Methionine--tRNA ligase (Q82WP0; physiological direction left-to-right; by sequence model)
- Nitrosomonas eutropha (strain DSM 101675 / C91 / Nm57): metG, Methionine--tRNA ligase (Q0AES9; physiological direction left-to-right; by sequence model)
- Nitrosospira multiformis (strain ATCC 25196 / NCIMB 11849 / C 71): metG, Methionine--tRNA ligase (Q2Y7P0; physiological direction left-to-right; by sequence model)
- Nocardioides sp. (strain ATCC BAA-499 / JS614): metG, Methionine--tRNA ligase (A1SGG5; physiological direction left-to-right; by sequence model)
- Nostoc sp. (strain PCC 7120 / SAG 25.82 / UTEX 2576): metG, Methionine--tRNA ligase (Q8Z068; physiological direction left-to-right; by sequence model)
- Oceanobacillus iheyensis (strain DSM 14371 / CIP 107618 / JCM 11309 / KCTC 3954 / HTE831): metG, Methionine--tRNA ligase (P59079; physiological direction left-to-right; by sequence model)
- Oryza sativa subsp. japonica (Rice): Os06g0508700, Probable methionine--tRNA ligase (Q9ZTS1)
- Parabacteroides distasonis (strain ATCC 8503 / DSM 20701 / CIP 104284 / JCM 5825 / NCTC 11152): metG, Methionine--tRNA ligase (A6LFP0; physiological direction left-to-right; by sequence model)
- Paraburkholderia xenovorans (strain LB400): metG, Methionine--tRNA ligase (Q143I7; physiological direction left-to-right; by sequence model)
- Paracidovorax citrulli (strain AAC00-1) (Acidovorax citrulli): metG, Methionine--tRNA ligase (A1TTU1; physiological direction left-to-right; by sequence model)
- Paracoccus denitrificans (strain Pd 1222): metG, Methionine--tRNA ligase (A1B3P3; physiological direction left-to-right; by sequence model)
- Pasteurella multocida (strain Pm70): metG, Methionine--tRNA ligase (P57838; physiological direction left-to-right; by sequence model)
- Pectobacterium atrosepticum (strain SCRI 1043 / ATCC BAA-672) (Erwinia carotovora subsp. atroseptica): metG, Methionine--tRNA ligase (Q6D7B6; physiological direction left-to-right; by sequence model)
- Pectobacterium carotovorum subsp. carotovorum (strain PC1): metG, Methionine--tRNA ligase (C6DCI4; physiological direction left-to-right; by sequence model)
- Pelodictyon phaeoclathratiforme (strain DSM 5477 / BU-1): metG, Methionine--tRNA ligase (B4SGQ6; physiological direction left-to-right; by sequence model)
- Phocaeicola vulgatus (strain ATCC 8482 / DSM 1447 / JCM 5826 / CCUG 4940 / NBRC 14291 / NCTC 11154) (Bacteroides vulgatus): metG, Methionine--tRNA ligase (A6KYR3; physiological direction left-to-right; by sequence model)
- Photobacterium profundum (strain SS9): metG, Methionine--tRNA ligase (Q6LSZ7; physiological direction left-to-right; by sequence model)
- Photorhabdus laumondii subsp. laumondii (strain DSM 15139 / CIP 105565 / TT01) (Photorhabdus luminescens subsp. laumondii): metG, Methionine--tRNA ligase (Q7N6J6; physiological direction left-to-right; by sequence model)
- Picrophilus torridus (strain ATCC 700027 / DSM 9790 / JCM 10055 / NBRC 100828 / KAW 2/3): metG, Methionine--tRNA ligase (Q6L1M5; physiological direction left-to-right; by sequence model)
- Polaromonas naphthalenivorans (strain CJ2): metG, Methionine--tRNA ligase (A1VKF9; physiological direction left-to-right; by sequence model)
- Polaromonas sp. (strain JS666 / ATCC BAA-500): metG, Methionine--tRNA ligase (Q12F12; physiological direction left-to-right; by sequence model)
- Porphyromonas gingivalis (strain ATCC 33277 / DSM 20709 / CIP 103683 / JCM 12257 / NCTC 11834 / 2561): metG, Methionine--tRNA ligase (B2RHF5; physiological direction left-to-right; by sequence model)
- Porphyromonas gingivalis (strain ATCC BAA-308 / W83): metG, Methionine--tRNA ligase (Q7MXK7; physiological direction left-to-right; by sequence model)
- Proteus mirabilis (strain HI4320): metG, Methionine--tRNA ligase (B4ESY6; physiological direction left-to-right; by sequence model)
- Protochlamydia amoebophila (strain UWE25): metG, Methionine--tRNA ligase (Q6MDG0; physiological direction left-to-right; by sequence model)
- Pseudoalteromonas atlantica (strain T6c / ATCC BAA-1087): metG, Methionine--tRNA ligase (Q15UM1; physiological direction left-to-right; by sequence model)
- Pseudoalteromonas translucida (strain TAC 125): metG, Methionine--tRNA ligase (Q3IL10; physiological direction left-to-right; by sequence model)
